N-tetrasaccharide-protein-H-volcanii (cpd37132) in ModelSEED biochemistry

formula C29H40N2O25R2, charge -2; SMILES *[NH2+][C@@H](CC(=O)N[C@@H]1O[C@H](CO)[C@@H](O[C@@H]2O[C@H](C(=O)[O-])[C@@H](O[C@H]3O[C@H](C(=O)[O-])[C@H](O[C@@H]4O[C@H](C(=O)[O-])[C@@H](OC)[C@H](O)[C@H]4O)[C@H](O)[C@H]3O)[C@H](O)[C@H]2O)[C@H](O)[C@H]1O)C(*)=O

Synonyms: an [H. volcanii protein]-L-asparagine-[tetrasaccharide]; methyl-O-4-beta-D-GlcA-(1->4)-alpha-D-GalA-(1->4)-beta-D-GlcA-(1->4)-beta-D-Glc-Asn-[protein]

MetaCyc N-tetrasaccharide-protein-H-volcanii

Formed in:
- Protein-L-Asparagine + methyl-O-4-beta-D-GlcA-(1->4)-alpha-D-GalA-(1->4)-beta-D-GlcA-(1->4)-beta-D-Glc-DolP <=> H+ + omega-saturated C55 dolichol phosphate + N-tetrasaccharide-protein-H-volcanii (rxn44564)
Consumed in:
- beta-D-mannosyl-(C55 omega-saturated dolichyl phosphate) + N-tetrasaccharide-protein-H-volcanii <=> H+ + omega-saturated C55 dolichol phosphate + N-pentasaccharide-protein-H-volcanii (rxn45814)